Curated chemical-gene interactions, Comparative Toxicogenomics Database (part 1 of 3)
Organism: Rattus norvegicus

The compound results in increased expression of mRNA:
- Acacb, Dgat1, Fasn, Hmgcr, Mttp, Srebf2 (PMID 12056585)
- Bmp2, Cebpb, Lpl, Tnfrsf11b, Wnt5a (PMID 38971901)
- Cs, Nrf1, Ppargc1a, Sod2, Tfam (PMID 21775390)
- Fbxo32, Mef2d, Pkm, Ppp3ca, Prkcq (PMID 27377005)
- Cyp17a1, Cyp19a1, CYP21A2 (PMID 29574565)
- Ace2 (PMID 23390189)
- Cpt1a (PMID 19053045)
- Ldlr (PMID 24502637)
- Nos3 (PMID 23091284)

The compound results in decreased expression of mRNA:
- Adipoq, Cebpa, Fzd5, Fzd8, Tgfb2, Tgfb3 (PMID 38971901)
- Abcb1a (PMID 24502637)
- Ace (PMID 23390189)
- Birc5 (PMID 17372815)
- CYP3A4 (PMID 30086269)
- Ednra (PMID 23091284)
- Nos2 (PMID 25058445)
- Ppargc1a (PMID 21775390)
- Tlr4 (PMID 27883937)

The compound results in increased expression of protein:
- Dcx, Syp, Tubb3 (PMID 15255259)
- Mb (PMID 27815113)
- Nos3 (PMID 12490971)
- Pomc (PMID 29574565)
- Prkcq (PMID 27377005)
- Pten (PMID 15837263)
- Ptgs2 (PMID 16908763)
- Sod3 (PMID 19451411)

The compound results in decreased expression of protein:
- Gck, Slc2a2 (PMID 26616219)
- Birc5 (PMID 17372815)
- Clcn1 (PMID 27377005)
- CYP3A4 (PMID 30086269)
- Nos2 (PMID 15166393)
- Slco1a4 (PMID 24909372)
- Tlr4 (PMID 27883937)

The compound results in increased activity of protein:
- Dgat1, Hmgcr, Pcyt1a (PMID 12056585)
- Casp3, Casp9 (PMID 18339080)
- Mmp2, Mmp9 (PMID 23831763)
- Nr1i3 (PMID 15802384)

The compound affects the expression of mRNA:
- mt-Co1, Nrf1, Ppargc1b, Sod2 (PMID 21775390)
- Cyp11a1, Star (PMID 29574565)
- Fas (PMID 17372815)

The compound results in decreased activity of protein:
- CYP3A4, Kcnh2 (PMID 30086269)
- Casp3 (PMID 19429019)

The compound results in decreased expression of:
- Cxcl10, CXCL8 (PMID 15831368)

The compound results in increased phosphorylation of protein:
- Mapk1, Mapk3 (PMID 18339080)

The compound analog results in decreased activity of protein:
- Abcc2 (PMID 15616150)

The compound results in decreased phosphorylation of protein:
- Akt1 (PMID 27345130)

The compound affects the expression of protein:
- Fas (PMID 17372815)

The compound affects the localization of protein:
- Gng3 (PMID 19136528)

The compound binds to protein:
- Hmgcr (PMID 30273964)

Interactions in context:
- ABCC2 protein binds to and results in increased uptake of the compound analog (PMID 23562342)
- the compound analog inhibits the reaction [ABCC2 protein binds to and results in increased uptake of 5(6)-carboxy-2',7'-dichlorofluorescein] (PMID 23562342)
- the compound analog inhibits the reaction [ABCC2 protein results in increased transport of calcein AM] (PMID 15616150)
- Mevalonic Acid inhibits the reaction [the compound results in increased expression of ACACB mRNA] (PMID 12056585)
- the compound inhibits the reaction [Fructose results in decreased expression of ACOX1 mRNA] (PMID 21122807)
- [dapagliflozin co-treated with the compound] inhibits the reaction [[Dietary Fats co-treated with Fructose] results in increased expression of ACTA2 protein] (PMID 34939712)
- the compound inhibits the reaction [AGT protein results in decreased expression of SOD1 protein] (PMID 19451411)
- the compound inhibits the reaction [AGT protein results in increased abundance of Malondialdehyde] (PMID 19451411)
- the compound inhibits the reaction [AGT protein results in increased activity of MAPK1 protein] (PMID 19451411)
- the compound inhibits the reaction [AGT protein results in increased activity of MAPK3 protein] (PMID 19451411)
- the compound inhibits the reaction [AGT protein results in increased expression of NOX1 protein] (PMID 19451411)
- coenzyme Q10 inhibits the reaction [the compound results in decreased phosphorylation of AKT1 protein] (PMID 27345130)
- [dapagliflozin co-treated with the compound] inhibits the reaction [[Fructose co-treated with Dietary Fats] results in decreased expression of AKT1 protein] (PMID 32259528)
- the compound inhibits the reaction [Dexamethasone results in decreased expression of ALPL mRNA] (PMID 38971901)
- the compound inhibits the reaction [Dexamethasone results in decreased expression of ALPL protein] (PMID 38971901)
- the compound inhibits the reaction [Fructose results in increased expression of APOB protein] (PMID 12065722)
- [dapagliflozin co-treated with the compound] inhibits the reaction [[Dietary Fats co-treated with Fructose] results in increased expression of ATF6 protein] (PMID 34939712)
- [the compound co-treated with dapagliflozin] inhibits the reaction [[Fructose co-treated with Dietary Fats] results in decreased expression of BCL2 protein] (PMID 32259528)
- the compound results in decreased expression of and results in increased cleavage of BID protein (PMID 18339080)
- Mevalonic Acid inhibits the reaction [the compound results in decreased expression of and results in increased cleavage of BID protein] (PMID 18339080)
- U 0126 inhibits the reaction [the compound results in decreased expression of and results in increased cleavage of BID protein] (PMID 18339080)
- [Acetylcysteine co-treated with the compound] inhibits the reaction [sodium arsenite results in increased activity of C3 protein modified form] (PMID 20946910)
- [dapagliflozin co-treated with the compound] inhibits the reaction [[Dietary Fats co-treated with Fructose] results in increased expression of CASP1 protein] (PMID 34939712)
- [Acetylcysteine co-treated with the compound] inhibits the reaction [sodium arsenite results in increased activity of CASP3 protein] (PMID 20946910)
- Mevalonic Acid inhibits the reaction [the compound results in increased activity of CASP3 protein] (PMID 18339080)
- U 0126 inhibits the reaction [the compound results in increased activity of CASP3 protein] (PMID 18339080)
- [Acetylcysteine co-treated with the compound] inhibits the reaction [sodium arsenite results in increased activity of CASP8 protein] (PMID 20946910)
- [Acetylcysteine co-treated with the compound] inhibits the reaction [sodium arsenite results in increased expression of CASP8 protein] (PMID 20946910)
- Mevalonic Acid inhibits the reaction [the compound results in increased activity of CASP9 protein] (PMID 18339080)
- U 0126 inhibits the reaction [the compound results in increased activity of CASP9 protein] (PMID 18339080)
- the compound inhibits the reaction [sodium arsenite results in decreased activity of CAT protein] (PMID 25218292)
- the compound inhibits the reaction [sodium arsenite results in increased expression of CCL2 protein] (PMID 25058445)
- [dapagliflozin co-treated with the compound] inhibits the reaction [[Dietary Fats co-treated with Fructose] results in increased expression of CCL2 protein] (PMID 34939712)
- [the compound co-treated with dapagliflozin] inhibits the reaction [[Fructose co-treated with Dietary Fats] results in increased expression of CD36 protein] (PMID 32259528)
- [dapagliflozin co-treated with the compound] inhibits the reaction [[Dietary Fats co-treated with Fructose] results in decreased expression of CDH1 protein] (PMID 34939712)
- the compound inhibits the reaction [Dexamethasone results in decreased expression of COL1A1 mRNA] (PMID 38971901)
- Quercetin inhibits the reaction [the compound affects the expression of COX1 mRNA] (PMID 21775390)
- N-(2-(4-bromocinnamylamino)ethyl)-5-isoquinolinesulfonamide inhibits the reaction [the compound results in increased expression of CPT1A mRNA] (PMID 19053045)
- the compound inhibits the reaction [sodium arsenite results in increased expression of CRP protein] (PMID 25058445)
- Acetylcysteine inhibits the reaction [the compound results in increased expression of CS mRNA] (PMID 21775390)
- the compound inhibits the reaction [Dexamethasone results in decreased expression of CTNNB1 mRNA] (PMID 38971901)
- the compound inhibits the reaction [sodium arsenite results in increased expression of CYBA mRNA] (PMID 25218292)
- [the compound co-treated with dapagliflozin] inhibits the reaction [[Fructose co-treated with Dietary Fats] results in increased expression of CYCS protein] (PMID 32259528)
- [Dietary Fats co-treated with the compound] results in increased expression of CYP3A23-3A1 protein (PMID 26616219)
- the compound promotes the reaction [Berberine results in decreased activity of CYP3A4 protein] (PMID 30086269)
- Berberine promotes the reaction [the compound results in decreased activity of CYP3A4 protein] (PMID 30086269)
- Berberine promotes the reaction [the compound results in decreased expression of CYP3A4 mRNA] (PMID 30086269)
- Berberine promotes the reaction [the compound results in decreased expression of CYP3A4 protein] (PMID 30086269)
- the compound inhibits the reaction [Dietary Fats results in decreased expression of CYP7A1 mRNA] (PMID 32048413)
- Mevalonic Acid inhibits the reaction [the compound results in increased activity of DGAT1 protein] (PMID 12056585)
- the compound promotes the reaction [Losartan results in decreased expression of EDNRA mRNA] (PMID 23091284)
- Losartan promotes the reaction [the compound results in decreased expression of EDNRA mRNA] (PMID 23091284)
- [Acetylcysteine co-treated with the compound] inhibits the reaction [sodium arsenite results in decreased expression of EPB41 protein] (PMID 20946910)
- [Acetylcysteine co-treated with the compound] inhibits the reaction [sodium arsenite results in increased expression of FADD protein] (PMID 20946910)
- [the compound co-treated with Acetylcysteine] inhibits the reaction [sodium arsenite results in increased expression of FASLG protein] (PMID 20946910)
- [the compound co-treated with dapagliflozin] inhibits the reaction [[Fructose co-treated with Dietary Fats] results in increased expression of FASN protein] (PMID 32259528)
- the compound inhibits the reaction [Dietary Fats results in increased expression of FASN protein] (PMID 39577827)
- the compound inhibits the reaction [[Fructose co-treated with Dietary Fats] results in increased expression of FASN protein] (PMID 32259528)
- Mevalonic Acid inhibits the reaction [the compound results in increased expression of FASN mRNA] (PMID 12056585)
- the compound promotes the reaction [dapagliflozin inhibits the reaction [[Dietary Fats co-treated with Fructose] results in decreased expression of GJA1 protein]] (PMID 34939712)
- [Isoproterenol co-treated with the compound] affects the localization of GNG3 protein (PMID 19136528)
- the compound inhibits the reaction [Streptozocin results in increased secretion of GOT1 protein] (PMID 30657622)
- the compound inhibits the reaction [Fructose results in increased expression of GPAM mRNA] (PMID 19053045)
- [the compound co-treated with triptolide] results in increased expression of GPT protein (PMID 33600922)
- the compound inhibits the reaction [[Fructose co-treated with Dietary Fats] results in increased expression of GPT protein] (PMID 32259528)
- the compound inhibits the reaction [Streptozocin results in increased secretion of GPT protein] (PMID 30657622)
- [dapagliflozin co-treated with the compound] inhibits the reaction [[Fructose co-treated with Dietary Fats] results in increased expression of GPT protein] (PMID 32259528)
- the compound inhibits the reaction [[Cholesterol co-treated with Cholic Acid] results in decreased expression of HMGCR mRNA] (PMID 30273964)
- the compound inhibits the reaction [[Cholesterol co-treated with Cholic Acid] results in increased activity of HMGCR protein] (PMID 30273964)
- the compound inhibits the reaction [Dietary Fats results in increased expression of HMGCR mRNA] (PMID 32048413)
- the compound results in increased expression of and results in increased activity of HMGCR protein (PMID 9512650)
- Mevalonic Acid inhibits the reaction [the compound results in increased activity of HMGCR protein] (PMID 12056585)
- Mevalonic Acid inhibits the reaction [the compound results in increased expression of HMGCR mRNA] (PMID 12056585)
- [the compound co-treated with dapagliflozin] inhibits the reaction [[Fructose co-treated with Dietary Fats] results in decreased expression of HMOX1 protein] (PMID 32259528)
- the compound inhibits the reaction [[Fructose co-treated with Dietary Fats] results in decreased expression of HMOX1 protein] (PMID 32259528)
- the compound inhibits the reaction [[Cholesterol co-treated with Cholic Acid] results in decreased expression of HNF4A mRNA] (PMID 30273964)
- the compound inhibits the reaction [Dietary Fats promotes the reaction [Isoproterenol results in increased expression of HTR7 mRNA]] (PMID 32329363)
- the compound inhibits the reaction [Isoproterenol promotes the reaction [Dietary Fats results in increased expression of HTR7 mRNA]] (PMID 32329363)
- the compound inhibits the reaction [sodium arsenite results in increased expression of ICAM1 protein] (PMID 25058445)
- the compound inhibits the reaction [Streptozocin results in increased expression of ICAM1 mRNA] (PMID 17589825)
- the compound inhibits the reaction [Streptozocin results in increased expression of ICAM1 protein] (PMID 17589825)
- the compound inhibits the reaction [[Dietary Fats co-treated with Ergocalciferols] results in increased expression of IL1B protein] (PMID 38213245)
- the compound inhibits the reaction [Dietary Fats results in increased expression of IL1B protein] (PMID 32048413)
- the compound inhibits the reaction [sodium arsenite results in increased expression of IL1B protein] (PMID 25058445)
- the compound inhibits the reaction [Streptozocin results in increased expression of IL1B protein] (PMID 17589825)
- [dapagliflozin co-treated with the compound] inhibits the reaction [[Dietary Fats co-treated with Fructose] results in increased expression of IL1B protein] (PMID 34939712)
- the compound inhibits the reaction [[Dietary Fats co-treated with Ergocalciferols] results in increased expression of IL6 protein] (PMID 38213245)
- the compound inhibits the reaction [Dietary Fats promotes the reaction [Isoproterenol results in increased expression of IL6 mRNA]] (PMID 32329363)
- the compound inhibits the reaction [Dietary Fats results in increased expression of IL6 protein] (PMID 32048413)
- the compound inhibits the reaction [Isoproterenol promotes the reaction [Dietary Fats results in increased expression of IL6 mRNA]] (PMID 32329363)
- the compound inhibits the reaction [sodium arsenite results in increased expression of IL6 protein] (PMID 25058445)
- [dapagliflozin co-treated with the compound] inhibits the reaction [[Dietary Fats co-treated with Fructose] results in increased expression of INS1 protein] (PMID 34939712)
- the compound results in increased expression of [ITGA2 protein binds to ITGB1 protein] (PMID 12500026)
- geranylgeraniol inhibits the reaction [the compound results in increased expression of [ITGA2 protein binds to ITGB1 protein]] (PMID 12500026)
- Mevalonic Acid inhibits the reaction [the compound results in increased expression of [ITGA2 protein binds to ITGB1 protein]] (PMID 12500026)
- Berberine promotes the reaction [the compound results in decreased activity of KCNH2 protein] (PMID 30086269)
- the compound inhibits the reaction [Fructose results in increased expression of KHK protein] (PMID 21122807)
- the compound inhibits the reaction [[Cholesterol co-treated with Cholic Acid] results in increased activity of LCAT protein] (PMID 30273964)
- the compound inhibits the reaction [[Fructose co-treated with Dietary Fats] results in increased expression of LCN2 protein] (PMID 32259528)
- [dapagliflozin co-treated with the compound] inhibits the reaction [[Fructose co-treated with Dietary Fats] results in increased expression of LCN2 protein] (PMID 32259528)
- the compound inhibits the reaction [[Cholesterol co-treated with Cholic Acid] results in decreased expression of LDLR mRNA] (PMID 30273964)
- the compound inhibits the reaction [Dietary Fats results in decreased expression of LDLR mRNA] (PMID 32048413)
- the compound affects the reaction [Fructose results in increased expression of LEP protein] (PMID 21122807)
- the compound inhibits the reaction [[Cholesterol co-treated with Cholic Acid] results in increased activity of LPL protein] (PMID 30273964)
- the compound inhibits the reaction [Dexamethasone results in increased expression of LPL mRNA] (PMID 38971901)
- the compound inhibits the reaction [Dexamethasone results in decreased expression of LRP5 mRNA] (PMID 38971901)
- [dapagliflozin co-treated with the compound] inhibits the reaction [[Dietary Fats co-treated with Fructose] results in increased lipidation of MAP1LC3B protein] (PMID 34939712)
- Mevalonic Acid inhibits the reaction [the compound results in increased phosphorylation of MAPK1 protein] (PMID 18339080)
- U 0126 inhibits the reaction [the compound results in increased phosphorylation of MAPK1 protein] (PMID 18339080)
- the compound inhibits the reaction [Streptozocin results in increased phosphorylation of MAPK14 protein] (PMID 17589825)
- Mevalonic Acid inhibits the reaction [the compound results in increased phosphorylation of MAPK3 protein] (PMID 18339080)
- U 0126 inhibits the reaction [the compound results in increased phosphorylation of MAPK3 protein] (PMID 18339080)
- the compound inhibits the reaction [Dexamethasone results in decreased expression of MAPK8 mRNA] (PMID 38971901)
- the compound inhibits the reaction [Dexamethasone results in decreased expression of MAPK9 mRNA] (PMID 38971901)
- the compound inhibits the reaction [[Oxygen deficiency co-treated with Blood Glucose deficiency] results in decreased expression of MFN2 protein] (PMID 24721408)
- the compound inhibits the reaction [Fructose affects the localization of and results in increased activity of MLXIPL protein] (PMID 19053045)
- the compound inhibits the reaction [Fructose results in increased expression of MLXIPL protein] (PMID 21122807)
- N-(2-(4-bromocinnamylamino)ethyl)-5-isoquinolinesulfonamide inhibits the reaction [the compound inhibits the reaction [Fructose results in increased activity of MLXIPL protein]] (PMID 19053045)
- the compound inhibits the reaction [Paraquat results in increased activity of MPO protein] (PMID 27883937)
- the compound inhibits the reaction [Fructose results in increased expression of MT1-PS2 mRNA] (PMID 21122807)
- the compound inhibits the reaction [Fructose results in increased expression of MT2A mRNA] (PMID 21122807)
- [dapagliflozin co-treated with the compound] inhibits the reaction [[Dietary Fats co-treated with Fructose] results in increased expression of and results in increased phosphorylation of MTOR protein] (PMID 34939712)
- Mevalonic Acid inhibits the reaction [the compound results in increased expression of MTTP mRNA] (PMID 12056585)
- the compound inhibits the reaction [[Dietary Fats co-treated with Ergocalciferols] results in increased expression of MYD88 mRNA] (PMID 38213245)
- the compound inhibits the reaction [[Dietary Fats co-treated with Ergocalciferols] results in increased expression of MYD88 protein] (PMID 38213245)
- [the compound co-treated with dapagliflozin] inhibits the reaction [[Fructose co-treated with Dietary Fats] results in increased expression of NFE2L2 protein] (PMID 32259528)
- the compound inhibits the reaction [[Fructose co-treated with Dietary Fats] results in increased expression of NFE2L2 protein] (PMID 32259528)
- [dapagliflozin co-treated with the compound] inhibits the reaction [[Dietary Fats co-treated with Fructose] results in increased expression of NLRP3 protein] (PMID 34939712)
- the compound inhibits the reaction [sodium arsenite results in increased expression of NOS2 mRNA] (PMID 25058445)
- the compound inhibits the reaction [sodium arsenite results in increased expression of NOS2 protein] (PMID 25218292)
- the compound inhibits the reaction [Dexamethasone results in decreased expression of NOS3 mRNA] (PMID 17042910)
- the compound inhibits the reaction [sodium arsenite results in decreased expression of and results in decreased phosphorylation of NOS3 protein] (PMID 25058445)
- the compound inhibits the reaction [sodium arsenite results in decreased expression of NOS3 mRNA] (PMID 25058445)
- the compound inhibits the reaction [sodium arsenite results in increased expression of NOS3 protein] (PMID 25218292)
- the compound inhibits the reaction [Streptozocin results in decreased expression of NOS3 protein] (PMID 17589825)
- [Dexamethasone co-treated with the compound] results in increased expression of NOS3 mRNA (PMID 17042910)
- [Losartan co-treated with the compound] results in increased expression of NOS3 mRNA (PMID 23091284)
- the compound inhibits the reaction [sodium arsenite results in increased expression of NOX4 mRNA] (PMID 25218292)
- the compound inhibits the reaction [Isoproterenol results in increased expression of NPPA mRNA] (PMID 19136528)
- the compound promotes the reaction [Dietary Fats results in increased expression of NR1I2 protein] (PMID 26616219)
- Acetylcysteine inhibits the reaction [the compound results in increased expression of NRF1 mRNA] (PMID 21775390)
- Quercetin inhibits the reaction [the compound affects the expression of NRF1 mRNA] (PMID 21775390)
- the compound inhibits the reaction [TNF protein results in decreased expression of PDK4 protein] (PMID 22343369)
- Mevalonic Acid inhibits the reaction [the compound inhibits the reaction [TNF protein results in decreased expression of PDK4 protein]] (PMID 22343369)
- the compound inhibits the reaction [Fructose results in increased expression of PKLR mRNA] (PMID 19053045, 21122807)
- [dapagliflozin co-treated with the compound] inhibits the reaction [[Dietary Fats co-treated with Fructose] results in increased expression of PLIN2 protein] (PMID 34939712)
- the compound inhibits the reaction [[Cholesterol co-treated with Cholic Acid] results in decreased secretion of PON1 protein] (PMID 30273964)
- the compound inhibits the reaction [Fructose results in increased expression of PPARA protein] (PMID 12065722)
- [dapagliflozin co-treated with the compound] inhibits the reaction [[Fructose co-treated with Dietary Fats] results in decreased expression of PPARA protein] (PMID 32259528)
- the compound inhibits the reaction [Dexamethasone results in increased expression of PPARG mRNA] (PMID 38971901)

Compound: Atorvastatin (MeSH D000069059)
